Pathway: N-acetylneuraminate degradation
Organism: Oceanobacillus iheyensis (strain DSM 14371 / CIP 107618 / JCM 11309 / KCTC 3954 / HTE831)

Class: Amino-sugar metabolism

Sub-pathway: D-fructose 6-phosphate from N-acetylneuraminate
Step 3 of 5: N-acetylmannosamine-6-phosphate 2-epimerase, gene nanE (OB2795), UniProt Q8EMP6, EC 5.1.3.9
  an N-acyl-D-mannosamine 6-phosphate => an N-acyl-D-glucosamine 6-phosphate [RHEA:23932]
  aldehydo-N-acetyl-D-mannosamine 6-phosphate => N-acetyl-D-glucosamine 6-phosphate [RHEA:25257]
  Evidence for the pathway: by sequence model
Step 5 of 5: Glucosamine-6-phosphate deaminase, gene nagB (OB0611), UniProt Q8ESL6, EC 3.5.99.6
  alpha-D-glucosamine 6-phosphate + H2O = beta-D-fructose 6-phosphate + NH4(+) [RHEA:12172]
  Evidence for the pathway: by sequence model
